Lbp, lipopolysaccharide binding protein (Rattus norvegicus)

Lipid-related gene in the LIPID MAPS Proteome Database (LMP012594). Gene ID 29469. UniProt Q3MID7.

Synonyms: Bpifd2;
Alternate names: lipopolysaccharide-binding protein; BPI fold containing family D, member 2;
Map Location: 3q42
Summary: binds lipopolysaccharide on outer membrane of gram negative bacteria; involved in immune response [RGD, Feb 2006]
KEGG pathways: NF-kappa B signaling pathway; Salmonella infection; Toll-like receptor signaling pathway; Tuberculosis
Reactome pathways: Immune System; Innate Immune System; Toll Like Receptor 4 (TLR4) Cascade; Toll-Like Receptors Cascades; Transfer of LPS from LBP carrier to CD14
GO function: lipopolysaccharide binding (IEA); lipoteichoic acid binding (IEA)
GO process: acute-phase response (IEA); cellular response to lipoteichoic acid (IEA); defense response to Gram-negative bacterium (IEA); defense response to Gram-positive bacterium (IEA); detection of molecule of bacterial origin (IEA); innate immune response (IEA); leukocyte chemotaxis involved in inflammatory response (IEA); lipopolysaccharide-mediated signaling pathway (IEA); lipopolysaccharide transport (IEA); macrophage activation involved in immune response (IEA); negative regulation of growth of symbiont in host (IEA); negative regulation of tumor necrosis factor production (IEA); positive regulation of chemokine production (IEA); positive regulation of interleukin-6 production (IEA); positive regulation of interleukin-8 production (IEA); positive regulation of macrophage activation (IEA); positive regulation of neutrophil chemotaxis (IEA); positive regulation of respiratory burst involved in inflammatory response (IEA); positive regulation of toll-like receptor 4 signaling pathway (IEA); positive regulation of tumor necrosis factor biosynthetic process (IEA); positive regulation of tumor necrosis factor production (IEA)
GO component: cell surface (IEA); extracellular space (IEA); extracellular vesicular exosome (IEA)
Domains: Bactericidal permeability-increasing protein, alpha/beta domain; Lipid-binding serum glycoprotein, C-terminal; Lipid-binding serum glycoprotein, N-terminal; Lipid-binding serum glycoprotein, conserved site